Organism: Erwinia tasmaniensis (strain DSM 17950 / CFBP 7177 / CIP 109463 / NCPPB 4357 / Et1/99)

Sub-pathway: NAD(+) from deamido-NAD(+) (ammonia route)
Step 1 of 1: NH(3)-dependent NAD(+) synthetase, gene nadE (ETA_18510), UniProt B2VEK0, EC 6.3.1.5
  deamido-NAD(+) + NH4(+) + ATP = AMP + diphosphate + NAD(+) + H(+) [RHEA:21188]
  Evidence for the pathway: by sequence model

Sub-pathway: nicotinate D-ribonucleotide from nicotinate
Step 1 of 1: Nicotinate phosphoribosyltransferase, gene pncB (ETA_21230), UniProt B2VC92, EC 6.3.4.21
  5-phospho-alpha-D-ribose 1-diphosphate + nicotinate + ATP + H2O = nicotinate beta-D-ribonucleotide + ADP + phosphate + diphosphate [RHEA:36163]
  Evidence for the pathway: by sequence model

Sub-pathway: quinolinate from iminoaspartate
Step 1 of 1: Quinolinate synthase, gene nadA (ETA_22880), UniProt B2VBT3, EC 2.5.1.72
  iminosuccinate + dihydroxyacetone phosphate => quinolinate + phosphate + 2 H2O + H(+) [RHEA:25888]
  Cofactors: [4Fe-4S] cluster
  Location: Cytoplasm
  Function: Catalyzes the condensation of iminoaspartate with dihydroxyacetone phosphate to form quinolinate.
  Evidence for the pathway: by sequence model

Pathway: NAD(+) biosynthesis (cofactor biosynthesis) in Erwinia tasmaniensis (strain DSM 17950 / CFBP 7177 / CIP 109463 / NCPPB 4357 / Et1/99).
